Downstream signaling of EGFR and other receptor tyrosine kinases [,,]
Mechanisms of EGFR Resistance in Glioblastoma. Peter C. Pan, et al. Int J Mol Sci. 2020 Nov;21(22):8471. PMC7696540, Figure 4

Downstream signaling of EGFR and other receptor tyrosine kinases [,,]. Signal transduction into the nuclear compartment eventually leads to genetic and epigenetic changes leading to tumor proliferation, genetic immortality, invasion, angiogenesis, and avoidance of immune surveillance. Pathway crosstalk and redundant signaling offers escape pathways mediating treatment resistance.

Automatic matches of the figure's words to Homo sapiens gene names (unchecked): EGFR, FLT3, MTOR
